Type: synthetic organic

Targets:
1. 5-HT1B receptor [HTR1B] (antagonist; pKi 5.8; human; PMID 9208142)
2. 5-HT1D receptor [HTR1D] (antagonist; pKi 7.6; human; PMID 9208142)

Ligand: (+)-WAY 100135